The Putative Bacillus Transporter or Unknown Function (BTUF) Family (TC 9.A.22)

Transporter Classification Database family. Class 9: Incompletely Characterized Transport Systems; subclass 9.A: Recognized transporters of unknown biochemical mechanism. Superfamily: Putative MusI Hydrolase (MusI) Superfamily.

A single 6 TMS protein, originally termed NhaE of Bacillus pseudofirmus OF4, had been reported in TCDB as an exchanger of H+ for either Na+ or K+ , but the results were not reproduced and a paper was not published. Members of this family are therefore of unknown function.